Candidate Homo sapiens genes, from OCR of the figure and alias matching: STX4, SNAR-E, MARK2, CGN, CASK, SAFB, OCLN, PTEN, RAB13, VCL, MAGI2, INA, TNF

Caption: Tight junction signaling pathway was regulated by vancomycin in HK-2 cells. HK-2 cells were treated with 50 μg/mL vancomycin for 24 h and the protein samples were subject to quantitative proteomic analysis. Red indicates an up-regulation; green indicates a down-regulation. The intensity of green and red colors indicates the degree of down- or up-regulation. Solid arrow indicates direct interaction and dashed arrow indicates indirect interaction.
Paper: A SILAC-Based Approach Elicits the Proteomic Responses to Vancomycin-Associated Nephrotoxicity in Human Proximal Tubule Epithelial HK-2 Cells. Zhi-Ling Li, et al. Molecules. 2016 Feb;21(2):148. PMC6273696, F33
Pathway figure: Tight junction signaling pathway was regulated by vancomycin in HK-2 cells
